MNXR158584: HMR 2715

Reaction: (R)-carnitine [side 1] + Stearidonyl carnitine [side 2] = (R)-carnitine [side 2] + Stearidonyl carnitine [side 1]
Mass and charge balanced. Transport between compartments.
Compounds:
- (R)-carnitine (MNXM1105737; chebi:16347), C7H15NO3, charge 0, SMILES C[N+](C)(C)C[C@H](O)CC(=O)[O-]
- Stearidonyl carnitine (MNXM1372546; chebi:175355), C25H41NO4, charge 0, SMILES CC/C=C\C/C=C\CC/C=C\CC/C=C\CCC(=O)OC(CC(=O)[O-])C[N+](C)(C)C

The same reaction in each source database:
- BiGG HMR_2715 (HMR 2715): L-Carnitine [cytosol] + Stearidonyl carnitine [mitochondrion] = L-Carnitine [mitochondrion] + Stearidonyl carnitine [cytosol]
- BiGG HMR_2861 (HMR 2861): L-Carnitine [cytosol] + Stearidonyl carnitine [endoplasmic reticulum] = Stearidonyl carnitine [cytosol] + L-Carnitine [endoplasmic reticulum]
